RRM-B (Ribonucleotide reductase 1-2B)
Signalling relations curated in SPIKE. Organism: Homo sapiens.
When RRM2 is not available, RRM1 associates with
p53R2 (RRM2B) to form active RR that supplies quiescent cells with
deoxyribonucleotides for repair of damaged DNA

Complex with members: RRM1, RRM2B